Data on one enzyme class from the literature (BRENDA)

Kim, M.S.; Shin, D.H. A preliminary X-ray study of D,D-heptose-1,7-bisphosphate phosphatase from Burkholderia thailandensis E264 (2010), Acta Crystallogr. Sect. F, 66, 160-162.
Organisms: Burkholderia thailandensis E264
Substrates and products: D-glycero-beta-D-manno-heptose 1,7-bisphosphate + H2O -> D-glycero-beta-D-manno-heptose 1-phosphate + phosphate
Crystal structure: sitting-drop vapour-diffusion method at room temperature

Taylor, P.L.; Sugiman-Marangos, S.; Zhang, K.; Valvano, M.A.; Wright, G.D.; Junop, M.S. Structural and kinetic characterization of the LPS biosynthetic enzyme D-alpha,beta-D-heptose-1,7-bisphosphate phosphatase (GmhB) from Escherichia coli (2010), Biochemistry, 49, 1033-1041.
Organisms: Escherichia coli
Natural substrates and products: D-glycero-beta-D-manno-heptose 1,7-bisphosphate + H2O -> D-glycero-beta-D-manno-heptose 1-phosphate + phosphate (lipopolysaccharide is a major component of the outer membrane of Gram-negative bacteria and provides a permeability barrier to many commonly used antibiotics. ADP-heptose residues are an integral part of the LPS inner core, and mutants deficient in heptose biosynthesis demonstrate increased membrane permeability)
Substrates and products: D-glycero-beta-D-manno-heptose 1,7-bisphosphate + H2O -> D-glycero-beta-D-manno-heptose 1-phosphate + phosphate (it is suggested that GmhB functions through a phosphoaspartate intermediate)
Metals and ions: Zn2+ (the Zn2+ binding pocket does not appear to be involved directly in activity)
KM: 0.2 mM for D-glycero-beta-D-manno-heptose 1,7-bisphosphate (pH 8.0, wild-type enzyme); 0.7 mM for D-glycero-beta-D-manno-heptose 1,7-bisphosphate (pH 8.0, mutant enzyme C107A)
kcat: 3-6 s-1 for D-glycero-beta-D-manno-heptose 1,7-bisphosphate (pH 8.0, wild-type enzyme); 17 s-1 for D-glycero-beta-D-manno-heptose 1,7-bisphosphate (pH 8.0, mutant enzyme C107A)
Variants: C107A (kcat/Km for D-glycero-alpha,beta-D-manno-heptose 1,7-bisphosphate is 5fold lower than wild-type value); D11N (inactive); D13N (inactive); K111A (inactive)
Subunits: monomer (crystallographic data)
Crystal structure: hanging-drop vapor diffusion method at 20°C, native apoenzyme, SeMet apoenzyme, calcium bound enzyme and calcium and phosphate-bound enzyme
Cloning: parental and mutant hexahistidine-tagged GmhB proteins are overexpressed
Application: medicine (the enzyme is a target for combatting Gram-negative bacterial infection)

Wang, L.; Huang, H.; Nguyen, H.H.; Allen, K.N.; Mariano, P.S.; Dunaway-Mariano, D. Divergence of biochemical function in the HAD superfamily: D-glycero-D-manno-heptose-1,7-bisphosphate phosphatase (GmhB) (2010), Biochemistry, 49, 1072-1081.
Organisms: Bordetella bronchiseptica, Escherichia coli, Mesorhizobium loti
Substrates and products: D-fructose 1,6-bisphosphate + H2O -> D-fructose 1-phosphate + phosphate (poor substrate) [Escherichia coli]; D-glycero-alpha-D-manno-heptose 1,7-bisphosphate + H2O -> D-glycero-alpha-D-manno-heptose 1-phosphate + phosphate (kcat/Km for the beta-anomer is 100fold higher than for the alpha-anomer) [Escherichia coli]; D-glycero-alpha-D-manno-heptose 1,7-bisphosphate + H2O -> D-glycero-alpha-D-manno-heptose 1-phosphate + phosphate (kcat/Km for the beta-anomer is 150fold higher than for the alpha-anomer) [Bordetella bronchiseptica]; D-glycero-alpha-D-manno-heptose 1,7-bisphosphate + H2O -> D-glycero-alpha-D-manno-heptose 1-phosphate + phosphate (kcat/Km for the beta-anomer is 180fold higher than for the alpha-anomer) [Mesorhizobium loti]; D-glycero-beta-D-manno-heptose 1,7-bisphosphate + H2O -> D-glycero-beta-D-manno-heptose 1-phosphate + phosphate (kcat/Km for the beta-anomer is 100fold higher than for the alpha-anomer) [Escherichia coli]; D-glycero-beta-D-manno-heptose 1,7-bisphosphate + H2O -> D-glycero-beta-D-manno-heptose 1-phosphate + phosphate (kcat/Km for the beta-anomer is 150fold higher than for the alpha-anomer) [Bordetella bronchiseptica]; D-glycero-beta-D-manno-heptose 1,7-bisphosphate + H2O -> D-glycero-beta-D-manno-heptose 1-phosphate + phosphate (kcat/Km for the beta-anomer is 180fold higher than for the alpha-anomer) [Mesorhizobium loti]; D-sedoheptulose 1,7-bisphosphate + H2O -> ? [Escherichia coli]; no activity with: fructose 6-phosphate, fructose 1-phosphate, alpha-D-glucose 1,6-bisphosphate, beta-D-glucose 1,6-bisphosphate, alpha-D-mannose 1,6-bisphosphate, and beta-D-mannose 1,6-bisphosphate, histidinol [Escherichia coli]
Inhibitors (-): D-glycero-beta-D-manno-heptose 1-phosphate (noncompetitive inhibitor) [Escherichia coli]; histidinol [Escherichia coli]; histidinol phosphate (noncompetitive inhibitor) [Escherichia coli]
Ki: 0.06 mM for D-glycero-beta-D-manno-heptose 1-phosphate (pH 7.5, 25°C, Ki(slope)) [Escherichia coli]; 0.15 mM for D-glycero-beta-D-manno-heptose 1-phosphate (pH 7.5, 25°C, Ki(intercept)) [Escherichia coli]; 1 mM for histidinol (pH 7.5, 25°C, Ki(slope)) [Escherichia coli]; 6 mM for histidinol (pH 7.5, 25°C, Ki(intercept)) [Escherichia coli]
KM: 0.005 mM for D-glycero-beta-D-manno-heptose 1,7-bisphosphate (pH 7.5, 25°C) [Escherichia coli]; 0.0069 mM for D-glycero-beta-D-manno-heptose 1,7-bisphosphate (pH 7.5, 25°C) [Bordetella bronchiseptica]; 0.013 mM for D-glycero-beta-D-manno-heptose 1,7-bisphosphate (pH 7.5, 25°C) [Mesorhizobium loti]; 0.067 mM for D-glycero-alpha-D-manno-heptose 1,7-bisphosphate (pH 7.5, 25°C) [Escherichia coli]; 0.28 mM for D-glycero-alpha-D-manno-heptose 1,7-bisphosphate (pH 7.5, 25°C) [Bordetella bronchiseptica]; 0.58 mM for D-glycero-alpha-D-manno-heptose 1,7-bisphosphate (pH 7.5, 25°C) [Mesorhizobium loti]; 0.61 mM for D-sedoheptulose 1,7-bisphosphate (pH 7.5, 25°C) [Escherichia coli]; 1.5 mM for D-fructose 1,6-bisphosphate (pH 7.5, 25°C) [Escherichia coli]
kcat: 0.039 s-1 for D-fructose 1,6-bisphosphate (pH 7.5, 25°C) [Escherichia coli]; 0.51 s-1 for D-sedoheptulose 1,7-bisphosphate (pH 7.5, 25°C) [Escherichia coli]; 4.4 s-1 for D-glycero-alpha-D-manno-heptose 1,7-bisphosphate (pH 7.5, 25°C) [Mesorhizobium loti]; 4.6 s-1 for D-glycero-alpha-D-manno-heptose 1,7-bisphosphate (pH 7.5, 25°C) [Escherichia coli]; 5.9 s-1 for D-glycero-alpha-D-manno-heptose 1,7-bisphosphate (pH 7.5, 25°C) [Bordetella bronchiseptica]; 18 s-1 for D-glycero-beta-D-manno-heptose 1,7-bisphosphate (pH 7.5, 25°C) [Mesorhizobium loti]; 22 s-1 for D-glycero-beta-D-manno-heptose 1,7-bisphosphate (pH 7.5, 25°C) [Bordetella bronchiseptica]; 35.7 s-1 for D-glycero-beta-D-manno-heptose 1,7-bisphosphate (pH 7.5, 25°C) [Escherichia coli]
kcat/KM: 0.026 mM-1 s-1 for D-fructose 1,6-bisphosphate (pH 7.5, 25°C) [Escherichia coli]; 0.84 mM-1 s-1 for D-sedoheptulose 1,7-bisphosphate (pH 7.5, 25°C) [Escherichia coli]; 7.6 mM-1 s-1 for D-glycero-alpha-D-manno-heptose 1,7-bisphosphate (pH 7.5, 25°C) [Mesorhizobium loti]; 21 mM-1 s-1 for D-glycero-alpha-D-manno-heptose 1,7-bisphosphate (pH 7.5, 25°C) [Bordetella bronchiseptica]; 69 mM-1 s-1 for D-glycero-alpha-D-manno-heptose 1,7-bisphosphate (pH 7.5, 25°C) [Escherichia coli]; 1385 mM-1 s-1 for D-glycero-beta-D-manno-heptose 1,7-bisphosphate (pH 7.5, 25°C) [Mesorhizobium loti]; 3188 mM-1 s-1 for D-glycero-beta-D-manno-heptose 1,7-bisphosphate (pH 7.5, 25°C) [Bordetella bronchiseptica]; 7140 mM-1 s-1 for D-glycero-beta-D-manno-heptose 1,7-bisphosphate (pH 7.5, 25°C) [Escherichia coli]

Nguyen, H.H.; Wang, L.; Huang, H.; Peisach, E.; Dunaway-Mariano, D.; Allen, K.N. Structural determinants of substrate recognition in the HAD superfamily member D-glycero-D-manno-heptose-1,7-bisphosphate phosphatase (GmhB) (2010), Biochemistry, 49, 1082-1092.
Organisms: Bordetella bronchiseptica, Escherichia coli
Natural substrates and products: D-glycero-beta-D-manno-heptose 1,7-bisphosphate + H2O -> D-glycero-beta-D-manno-heptose 1-phosphate + phosphate [Escherichia coli, Bordetella bronchiseptica]
Substrates and products: D-fructose 1,6-bisphosphate + H2O -> ? (slow substrate) [Bordetella bronchiseptica]; D-glycero-alpha-D-manno-heptose 1,7-bisphosphate + H2O -> D-glycero-alpha-D-manno-heptose 1-phosphate + phosphate (kcat/Km for the beta-anomer is 100fold higher than for the alpha-anomer) [Escherichia coli]; D-glycero-beta-D-manno-heptose 1,7-bisphosphate + H2O -> D-glycero-beta-D-manno-heptose 1-phosphate + phosphate (kcat/Km for the beta-anomer is 100fold higher than for the alpha-anomer) [Escherichia coli]
Metals and ions: Mg2+ (contains Mg2+) [Escherichia coli]; Mg2+ (enzyme contains Mg2+) [Bordetella bronchiseptica]; Zn2+ (all four structures reveal a Zn2+ bound at the predicted Zn2+ binding loop as evidenced by strong X-ray fluorescence at the peak wavelength (Kedge) of Zn2+) [Escherichia coli]; Zn2+ (GmhB possess a classical CxH-(x)nCxC motif that coordinates the Zn2+ with square planar geometry) [Bordetella bronchiseptica]
KM: 0.005 mM for D-glycero-beta-D-manno-heptose 1,7-bisphosphate (pH 7.5, 25°C, wild-type) [Escherichia coli]; 0.032 mM for D-glycero-alpha-D-manno-heptose 1,7-bisphosphate (pH 7.5, 25°C, mutant enzyme C107A) [Escherichia coli]; 0.039 mM for D-glycero-beta-D-manno-heptose 1,7-bisphosphate (pH 7.5, 25°C, mutant enzyme K137A) [Escherichia coli]; 0.045 mM for D-glycero-alpha-D-manno-heptose 1,7-bisphosphate (pH 7.5, 25°C, mutant enzyme C109A) [Escherichia coli]; 0.067 mM for D-glycero-alpha-D-manno-heptose 1,7-bisphosphate (pH 7.5, 25°C, wild-type) [Escherichia coli]; 0.068 mM for D-glycero-beta-D-manno-heptose 1,7-bisphosphate (pH 7.5, 25°C, mutant enzyme C109A) [Escherichia coli]; 0.083 mM for D-glycero-beta-D-manno-heptose 1,7-bisphosphate (pH 7.5, 25°C, mutant enzyme C107A) [Escherichia coli]; 0.18 mM for D-glycero-beta-D-manno-heptose 1,7-bisphosphate (pH 7.5, 25°C, mutant enzyme C92A) [Escherichia coli]; 0.181 mM for D-glycero-beta-D-manno-heptose 1,7-bisphosphate (pH 7.5, 25°C, mutant enzyme R110A) [Escherichia coli]; 0.3 mM for D-glycero-alpha-D-manno-heptose 1,7-bisphosphate (pH 7.5, 25°C, mutant enzyme C92A) [Escherichia coli]; 0.68 mM for D-fructose 1,6-bisphosphate [Bordetella bronchiseptica]
kcat: 0.0017 s-1 for D-glycero-alpha-D-manno-heptose 1,7-bisphosphate (pH 7.5, 25°C, mutant enzyme C92A) [Escherichia coli]; 0.042 s-1 for D-glycero-alpha-D-manno-heptose 1,7-bisphosphate (pH 7.5, 25°C, mutant enzyme C107A) [Escherichia coli]; 0.057 s-1 for D-glycero-alpha-D-manno-heptose 1,7-bisphosphate (pH 7.5, 25°C, mutant enzyme C109A) [Escherichia coli]; 0.34 s-1 for D-glycero-beta-D-manno-heptose 1,7-bisphosphate (pH 7.5, 25°C, mutant enzyme C109A) [Escherichia coli]; 0.55 s-1 for D-fructose 1,6-bisphosphate [Bordetella bronchiseptica]; 0.63 s-1 for D-glycero-beta-D-manno-heptose 1,7-bisphosphate (pH 7.5, 25°C, mutant enzyme C107A) [Escherichia coli]; 0.63 s-1 for D-glycero-beta-D-manno-heptose 1,7-bisphosphate (pH 7.5, 25°C, mutant enzyme C92A) [Escherichia coli]; 2-8 s-1 for D-glycero-beta-D-manno-heptose 1,7-bisphosphate (pH 7.5, 25°C, mutant enzyme K137A) [Escherichia coli]; 4.6 s-1 for D-glycero-alpha-D-manno-heptose 1,7-bisphosphate (pH 7.5, 25°C, wild-type) [Escherichia coli]; 6.2 s-1 for D-glycero-beta-D-manno-heptose 1,7-bisphosphate (pH 7.5, 25°C, mutant enzyme R110A) [Escherichia coli]; 35.7 s-1 for D-glycero-beta-D-manno-heptose 1,7-bisphosphate (pH 7.5, 25°C, wild-type) [Escherichia coli]
kcat/KM: 0.006 mM-1 s-1 for D-glycero-alpha-D-manno-heptose 1,7-bisphosphate (pH 7.5, 25°C, mutant enzyme C92A) [Escherichia coli]; 0.13 mM-1 s-1 for D-glycero-alpha-D-manno-heptose 1,7-bisphosphate (pH 7.5, 25°C, mutant enzyme C107A) [Escherichia coli]; 1.3 mM-1 s-1 for D-glycero-alpha-D-manno-heptose 1,7-bisphosphate (pH 7.5, 25°C, mutant enzyme C109A) [Escherichia coli]; 3.5 mM-1 s-1 for D-glycero-beta-D-manno-heptose 1,7-bisphosphate (pH 7.5, 25°C, mutant enzyme C92A) [Escherichia coli]; 5 mM-1 s-1 for D-glycero-beta-D-manno-heptose 1,7-bisphosphate (pH 7.5, 25°C, mutant enzyme C109A) [Escherichia coli]; 7.6 mM-1 s-1 for D-glycero-beta-D-manno-heptose 1,7-bisphosphate (pH 7.5, 25°C, mutant enzyme C107A) [Escherichia coli]; 34.3 mM-1 s-1 for D-glycero-beta-D-manno-heptose 1,7-bisphosphate (pH 7.5, 25°C, mutant enzyme R110A) [Escherichia coli]; 69 mM-1 s-1 for D-glycero-alpha-D-manno-heptose 1,7-bisphosphate (pH 7.5, 25°C, wild-type) [Escherichia coli]; 718 mM-1 s-1 for D-glycero-beta-D-manno-heptose 1,7-bisphosphate (pH 7.5, 25°C, mutant enzyme K137A) [Escherichia coli]; 7140 mM-1 s-1 for D-glycero-beta-D-manno-heptose 1,7-bisphosphate (pH 7.5, 25°C, wild-type) [Escherichia coli]
Variants: C107A (kcat/KM for D-glycero-beta-D-manno-heptose 1,7-bisphosphate is 875fold lower than wild-type value) [Escherichia coli]; C109A (kcat/KM for D-glycero-beta-D-manno-heptose 1,7-bisphosphate is 1400fold lower than wild-type value) [Escherichia coli]; C92A (kcat/KM for D-glycero-beta-D-manno-heptose 1,7-bisphosphate is 230fold lower than wild-type value) [Escherichia coli]; D13A (mutant is devoid of detectable activity toward the physiological substrate D-glycero-beta-D-manno-heptose 1,7-bisphosphate) [Escherichia coli]; K137A (kcat/KM for D-glycero-beta-D-manno-heptose 1,7-bisphosphate is 10fold lower than wild-type value) [Escherichia coli]; R110A (kcat/KM for D-glycero-beta-D-manno-heptose 1,7-bisphosphate is 230fold lower than wild-type value) [Escherichia coli]
Subunits: monomer (1 * 16000, crystallographic data) [Escherichia coli]; monomer (1 * 20000, crystallographic data) [Bordetella bronchiseptica]
Molecular weight: 16000 Da (gel filtration) [Escherichia coli]; 20000 Da (gel filtration) [Bordetella bronchiseptica]
Crystal structure: hanging-drop vapor-diffusion method, X-ray structures of the enzyme in a complex with Mg2+ and phosphate at 1.7 A resolution [Bordetella bronchiseptica]; the X-ray crystallographic structures of Escherichia coli GmhB in the apo form (1.6 A resolution), in a complex with Mg2+ and orthophosphate (1.8 A resolution), and in a complex with Mg2+ and D-glycero-beta-D-manno-heptose 1,7-bisphosphate are determined [Escherichia coli]

Plant, L.; Sundqvist, J.; Zughaier, S.; Lövkvist, L.; Stephens, D.S.; Jonsson, A.B. Lipooligosaccharide structure contributes to multiple steps in the virulence of Neisseria meningitidis (2006), Infect. Immun., 74, 1360-1367.
Organisms: Neisseria meningitidis
Function: malfunction (the gmhB mutant, which lacks the heptose disaccharide in the inner core of lipooligosaccharide, is unable to enter and survive within epithelial cells. The gmhB mutant is avirulent in the mouse model)

Kneidinger, B.; Marolda, C.; Graninger, M.; Zamyatina, A.; McArthur, F.; Kosma, P.; Valvano, M.A.; Messner, P. Biosynthesis pathway of ADP-L-glycero-beta-D-manno-heptose in Escherichia coli (2002), J. Bacteriol., 184, 363-369.
Organisms: Escherichia coli
Natural substrates and products: D-glycero-D-manno-heptose 1,7-bisphosphate + H2O -> D-glycero-D-manno-heptose 1-phosphate + phosphate (synthesis of ADP-D-beta-D-heptose in Escherichia coli requires three proteins, GmhA (sedoheptulose 7-phosphate isomerase), HldE (bifunctional D-beta-D-heptose 7-phosphate kinase/D-beta-D-heptose 1-phosphate adenylyltransferase), and GmhB (D,D-heptose 1,7-bisphosphate phosphatase))
Substrates and products: D-glycero-D-manno-heptose 1,7-bisphosphate + H2O -> D-glycero-D-manno-heptose 1-phosphate + phosphate
Function: malfunction (deletion of gmhB causes a partial defect in the synthesis of the lipopolysaccharide core, resulting in the formation of heptoseless and heptose-rich forms)
Subunits: x * 24900, SDS-PAGE
Molecular weight: 24900 Da (x * 24900, SDS-PAGE)
Cloning: overexpressed as His-tagged fusion protein

Valvano, M.A.; Messner, P.; Kosma, P. Novel pathways for biosynthesis of nucleotide-activated glycero-manno-heptose precursors of bacterial glycoproteins and cell surface polysaccharides (2002), Microbiology, 148, 1979-1989.
Organisms: Clostridium acetobutylicum, Haemophilus influenzae, Helicobacter pylori, Helicobacter pylori J99, Neisseria meningitidis, Pseudomonas aeruginosa, Salmonella enterica subsp. enterica serovar Typhimurium, Vibrio cholerae, [Haemophilus] ducreyi
Natural substrates and products: D-glycero-beta-D-manno-heptose 1,7-bisphosphate + H2O -> D-glycero-beta-D-manno-heptose 1-phosphate + phosphate [Helicobacter pylori, Neisseria meningitidis, Pseudomonas aeruginosa, Salmonella enterica subsp. enterica serovar Typhimurium, Vibrio cholerae, Clostridium acetobutylicum, [Haemophilus] ducreyi, Haemophilus influenzae, Helicobacter pylori J99]

Rajendran, V.; Ponnuraj, K. High-throughput virtual screening and molecular dynamics simulation reveals NPC170742 a novel chalconoid compound as a potential inhibitor of D-glycero-D-manno-heptose-1,7-bisphosphate 7-phosphatase in Helicobacter pylori (2023), J. Biomol. Struct. Dyn., 2023, 1-11.
Organisms: Helicobacter pylori, Helicobacter pylori ATCC 700392
Inhibitors (-): NPC170742 (alpha,beta,3,4,5,2',4',6'-octahydroxy dihydrochalcone) shows higher affinity than the substrate, and both the substrate D-glycero-b-D-manno-heptose 1,7-bisphosphate and the compound NPC170742 are subjected to molecular dynamics simulation. NPC170742 could be a potential lead compound against the enzyme D-glycero-D-manno-heptose-1,7-bisphosphate 7-phosphatase [Helicobacter pylori]
Function: drug target (the potential inhibitor NPC170742 could be used as a lead molecule in the fight against Helicobacter pylori infection) [Helicobacter pylori]; physiological function (the enzyme is essential for the production of lipopolysaccharide) [Helicobacter pylori]

Enzyme: EC 3.1.3.82: D-glycero-beta-D-manno-heptose 1,7-bisphosphate 7-phosphatase.
KEGG pathways: Lipopolysaccharide biosynthesis
MetaCyc pathways: ADP-L-glycero-beta-D-manno-heptose biosynthesis
Taylor 2010, Protein: gmhB (P63228)
Wang 2010, Protein: BB4091 (Q7WG29) [Bordetella bronchiseptica]; gmhB (P63228) [Escherichia coli]; gmhB (Q98I56) [Mesorhizobium loti]
Nguyen 2010, Protein: BB4091 (Q7WG29) [Bordetella bronchiseptica]; gmhB (P63228) [Escherichia coli]
Kneidinger 2002, Protein: gmhB (P63228)
Valvano 2002, Protein: gmhB (Q97EQ5) [Clostridium acetobutylicum]; gmhB (P46452) [Haemophilus influenzae]; gmhB (O25531) [Helicobacter pylori]; gmhB (Q9ZKY8) [Helicobacter pylori J99]; gmhB (Q9JWE9) (serogroup A) [Neisseria meningitidis]; gmhB (Q9I7C0) [Pseudomonas aeruginosa]; gmhB (Q8ZRM8) [Salmonella enterica subsp. enterica serovar Typhimurium]; gmhB (Q9KTJ4) [Vibrio cholerae]; gmhB (Q7VL21) [[Haemophilus] ducreyi]
Valvano 2002, Names used: D-heptose-1,7-bisphosphate phosphatase [Clostridium acetobutylicum]
Rajendran 2023, Protein: gmhB (O25531) [Helicobacter pylori, Helicobacter pylori ATCC 700392]
Rajendran 2023, Names used: D-glycero-D-manno-heptose-1,7-bisphosphate 7-phosphatase [Helicobacter pylori]; GmhB [Helicobacter pylori]